Automatic matches of the figure's words to Homo sapiens gene names (unchecked): NFKB1, CTNNB1, TP53, PARP1, SMAD7, SMAD4, COPS5, TXN, STAT3, JUN

Caption: Ingenuity Pathway Analysis to predict the effect of chemical drugs on level of Jab1/COPS5. In this case we showed the predicted expression level of genes in the regulation network in response to increased level of doxorubicin, cisplatin, or curcumin based on the IPA database. The color of each gene represents the corresponding expression level. Light-red means activation and light-blue means inhibition, while red means increased measurement and green means decreased measurement.
Paper: Jab1/COPS5 as a Novel Biomarker for Diagnosis, Prognosis, Therapy Prediction and Therapeutic Tools for Human Cancer. Guohong Liu, et al. Front Pharmacol. 2018;9:135. PMC5835092, F5
Pathway figure: Ingenuity Pathway Analysis to predict the effect of chemical drugs on level of Jab1/COPS5
